MNXR160215: Transport of 1-Alkyl 2-Acteylglycerol 3-Phosphocholine

Reaction: 1-alkyl 2-acteylglycerol 3-phosphocholine (homo sapiens) (MNXM1105110) [side 1] + H(+) (MNXM1) [side 2] + ADP (MNXM40333) [side 2] + phosphate (MNXM9) [side 2] = 1-alkyl 2-acteylglycerol 3-phosphocholine (homo sapiens) (MNXM1105110) [side 2] + ATP (MNXM3) [side 2] + H2O (WATER) [side 2]
Mass and charge balanced. Transport between compartments.
Compounds:
- 1-alkyl 2-acteylglycerol 3-phosphocholine (homo sapiens) (MNXM1105110; biggM:paf_hs), C10H21NO7P*, charge 0, SMILES [*]OC[C@H](COP(=O)([O-])OCC[N+](C)(C)C)OC(C)=O
- H(+) (MNXM1; mnx:PROTON), H, charge 1, SMILES [H+]
- ADP (MNXM40333; chebi:456216), C10H12N5O10P2, charge -3, SMILES NC1=NC=NC2=C1N=CN2[C@@H]1O[C@H](COP(=O)([O-])OP(=O)([O-])[O-])[C@@H](O)[C@H]1O
- phosphate (MNXM9; chebi:43474), HO4P, charge -2, SMILES [H]OP(=O)([O-])[O-]
- ATP (MNXM3; chebi:30616), C10H12N5O13P3, charge -4, SMILES NC1=NC=NC2=C1N=CN2[C@@H]1O[C@H](COP(=O)([O-])OP(=O)([O-])OP(=O)([O-])[O-])[C@@H](O)[C@H]1O
- H2O (WATER; mnx:WATER), H2O, charge 0, SMILES [H]O[H]

The same reaction in each source database:
- BiGG PAFABCt (Transport of 1-Alkyl 2-Acteylglycerol 3-Phosphocholine): ADP C10H12N5O10P2 [cytosol] + H+ [cytosol] + Phosphate [cytosol] + 1-alkyl 2-acteylglycerol 3-phosphocholine (homo sapiens) [extracellular] = ATP C10H12N5O13P3 [cytosol] + H2O H2O [cytosol] + 1-alkyl 2-acteylglycerol 3-phosphocholine (homo sapiens) [cytosol]
